OptFlux repository model iBP722: Pyridoxine Metabolism
Organism: an organism that the file does not name
1 reaction and 1 gene.
The model file names no subsystems; reactions are grouped by the subsystem or pathway that their identifiers have in BiGG, VMH, KEGG or MetaCyc, so a group may be only a fragment of its pathway.

reaction | equation | compartment | EC | gene rule | PMID
PYDXO: Pyridoxamine:oxygen oxidoreductase (deaminating) | Oxygen + H2O + Pyridoxamine -> NH4+ + Pyridoxal + Hydrogen peroxide | cytosol | 1.4.3.5 | Asuc_0247 | -